Glycan: (Gal)5 (Glc)1 (GlcNAc)4 (Neu5Ac)1 (Cer)1
KEGG glycan G03849

## Properties
* Mass: 2076.9 (Cer)
* Composition: (Gal)5 (Glc)1 (GlcNAc)4 (Neu5Ac)1 (Cer)1

## Cross-references
* CCSD
* GlyTouCan: G32061UE
* JCGGDB: JCGG-STR000638
